Candidate Homo sapiens genes, from OCR of the figure and alias matching: GALT, PAM, FOS, AN

Caption: Schematic representation of the presumptive metabolic pathways in Leuconostoc pseudomesenterides DSM 20193 and Lactiplantibacillus plantarum PU1, H46 and WCFS1, during fermentation of water‐soluble BSG‐based medium (WS‐BSG) at 30°C for 24 h. The schema contains genes relevant for each pathway (grey), over‐ (green) and non‐overexpressed (blue) genes. Phenotypes of strains for selected substrates during the growth on MRS (red bars) and WS‐BSG (green bars) are represented in bar plots, where the background is coloured according to the main metabolic pathway as follows: galactose metabolism (purple), starch and sucrose metabolism (yellow), glycolysis / pentose phosphate pathways (white) and pentose and glucuronate interconversions (green). Pathways coloured in orange were present only in Leuc. pseudomesenteroides DSM 20193, while pathways coloured in turquoise were only present in L. plantarum strains during WS‐BSG fermentation. Pathways coloured in black were present in both genera.
Paper: How water‐soluble saccharides drive the metabolism of lactic acid bacteria during fermentation of brewers' spent grain. Marta Acin‐Albiac, et al. Microb Biotechnol. 2022 Mar;15(3):915-930. PMC8913874, F5
Pathway figure: How water‐soluble saccharides drive the metabolism of lactic acid bacteria during fermentation of brewers' spent grain
